# Cobalt
KEGG compound C19171

Properties
Formula: Co
Exact mass: 58.9332
Mol weight: 58.93

Pathways
Chemical carcinogenesis - reactive oxygen species (map05208)

Networks
ERK signaling (cancer) (nt06210)
Other MAPK signaling (cancer) (nt06211)
PI3K signaling (cancer) (nt06214)
TNF signaling (cancer) (nt06223)
HIF-1 signaling (cancer) (nt06225)
KEAP1-NRF2 signaling (cancer) (nt06226)

Comment
Cobalt and cobalt compounds
Usually existing as +2 cations
Co2+

Cross-references
CAS: 7440-48-4
PubChem: 124489843
ChEBI: 27638
